# GALP
Organism: Homo sapiens
Identifier: Q9UBC7
Protein name: Galanin-like peptide

Regulation collected from pathway and interaction resources:
Small molecules without a cited paper, each acts on GALP: 2733335 [CancerDrugsDB]

Intercellular roles and location: ecm, ligand, secreted